Molybdopterin biosynthesis in Drosophila simulans (Fruit fly)

Class: Cofactor biosynthesis

Member: Molybdopterin synthase sulfur carrier subunit, gene Mocs2A, UniProt B4QUC1
  Location: Cytoplasm
  Function: Acts as a sulfur carrier required for molybdopterin biosynthesis. Component of the molybdopterin synthase complex that catalyzes the conversion of precursor Z into molybdopterin by mediating the incorporation of 2 sulfur atoms into precursor Z to generate a dithiolene group. In the complex, serves as sulfur donor by being thiocarboxylated (-COSH) at its C-terminus by MOCS3. After interaction with Mocs2B, the sulfur is then transferred to precursor Z to form molybdopterin.
  Evidence for the pathway: by sequence model
Member: Molybdopterin synthase catalytic subunit, gene Mocs2B, UniProt B4QUC0, EC 2.8.1.12
  2 [molybdopterin-synthase sulfur-carrier protein]-C-terminal-Gly-aminoethanethioate + cyclic pyranopterin phosphate + H2O = molybdopterin + 2 [molybdopterin-synthase sulfur-carrier protein]-C-terminal Gly-Gly + 2 H(+) [RHEA:26333]
  Location: Cytoplasm
  Evidence for the pathway: by sequence model
